Cross-talk between glucocorticoid receptor and YAP/TAZ signaling pathways
Glucocorticoid-Induced Ocular Hypertension and Glaucoma. Devon Hori Harvey, et al. Clin Ophthalmol. 2024;18(NA). PMC10878139, F3

The cross-talk between glucocorticoid receptor and YAP/TAZ signaling pathways. The glucocorticoid receptor (GR) signaling pathway and the YAP/TAZ pathway cross-talk via 1) glucocorticoid (GC)-induced changes in ECM and actin cytoskeleton may lead to increased nuclear translocation of YAP; 2) the GRα-GC complex binds directly to the YAP gene promoter and increases its expression; 3) YAP/TAZ signaling inhibits GR signaling as TAZ prevents the binding of GRα to glucocorticoid response elements (GRE’s) which inhibits target gene transcription

Candidate Homo sapiens genes, from OCR of the figure and alias matching: LATS2, LATS1, MST1
